# HTH-type transcriptional regulator, global nitrogen regulator NrpRI
KEGG ortholog K09720
Symbol: nrpRI

## Functional classification
- KEGG Orthology (KO) > Brite Hierarchies > Protein families: genetic information processing > Transcription factors
- Transcription factors > Prokaryotic type > Helix-turn-helix > Other families

## Cross-references
- COG: COG1693

## References
- Weidenbach K et al. NrpRII mediates contacts between NrpRI and general transcription factors in the archaeon Methanosarcina mazei Go1. FEBS J 277:4398-411 (2010) PMID:20875081
